Resveratrol
Ctenopharyngodon idella, Comparative Toxicogenomics Database, MeSH D000077185

Resveratrol results in decreased expression of mRNA:
- CYP1A1, CYP1B1 (PMID 33186708)

Interactions in context:
- Resveratrol inhibits the reaction [tetrachloroisophthalonitrile results in increased expression of BAX mRNA] (PMID 33186708)
- Resveratrol inhibits the reaction [tetrachloroisophthalonitrile results in increased expression of BAX protein] (PMID 33186708)
- Resveratrol inhibits the reaction [tetrachloroisophthalonitrile results in decreased expression of BCL2 mRNA] (PMID 33186708)
- Resveratrol inhibits the reaction [tetrachloroisophthalonitrile results in increased expression of CASP3 mRNA] (PMID 33186708)
- Resveratrol inhibits the reaction [tetrachloroisophthalonitrile results in increased expression of CASP3 protein] (PMID 33186708)
- Resveratrol inhibits the reaction [tetrachloroisophthalonitrile results in increased expression of CASP9 mRNA] (PMID 33186708)
- Resveratrol inhibits the reaction [tetrachloroisophthalonitrile results in increased expression of CASP9 protein] (PMID 33186708)
- Resveratrol inhibits the reaction [tetrachloroisophthalonitrile results in increased expression of CYCSB mRNA] (PMID 33186708)
- Resveratrol inhibits the reaction [tetrachloroisophthalonitrile results in increased expression of CYP1A1 mRNA] (PMID 33186708)
- Resveratrol inhibits the reaction [tetrachloroisophthalonitrile results in increased expression of CYP1B1 mRNA] (PMID 33186708)
- Resveratrol inhibits the reaction [tetrachloroisophthalonitrile results in increased expression of MIR15A mRNA] (PMID 33186708)
- Resveratrol inhibits the reaction [tetrachloroisophthalonitrile results in increased expression of MLKL mRNA] (PMID 33186708)
- Resveratrol inhibits the reaction [tetrachloroisophthalonitrile results in increased expression of MLKL protein] (PMID 33186708)
- Resveratrol inhibits the reaction [tetrachloroisophthalonitrile results in increased expression of RIPK1 mRNA] (PMID 33186708)
- Resveratrol inhibits the reaction [tetrachloroisophthalonitrile results in increased expression of RIPK1 protein] (PMID 33186708)
- Resveratrol inhibits the reaction [tetrachloroisophthalonitrile results in increased expression of RIPK3 mRNA] (PMID 33186708)
- Resveratrol inhibits the reaction [tetrachloroisophthalonitrile results in increased expression of RIPK3 protein] (PMID 33186708)
- Resveratrol inhibits the reaction [tetrachloroisophthalonitrile results in decreased expression of TNFAIP3 mRNA] (PMID 33186708)
- Resveratrol inhibits the reaction [tetrachloroisophthalonitrile results in increased expression of TNFAIP3 protein] (PMID 33186708)

Effects on cell and tissue processes:
- Resveratrol inhibits the reaction [tetrachloroisophthalonitrile results in increased apoptotic process], in Kidney, Cell Line (PMID 33186708)
- Resveratrol inhibits the reaction [[tetrachloroisophthalonitrile affects glutathione metabolic process] which results in decreased abundance of Glutathione], in Kidney, Cell Line (PMID 33186708)
- Resveratrol inhibits the reaction [[tetrachloroisophthalonitrile affects lipid catabolic process] which results in increased abundance of Malondialdehyde], in Kidney, Cell Line (PMID 33186708)
- Resveratrol inhibits the reaction [tetrachloroisophthalonitrile results in increased necrotic cell death], in Kidney, Cell Line (PMID 33186708)
